Relations of Homo sapiens ZNF524 in Comparative Toxicogenomics Database, through Pathway Commons
Gene-to-gene relations here were derived automatically, often by joining two papers through a shared chemical. They need not mean that one gene acts on the other.

ZNF524 has its expression controlled by TGFB1 [PMID 30165855].
ZNF524 is affected by 17beta-estradiol [PMID 30165855, 31614463]; Arsenic [PMID 21291286]; Resveratrol [PMID 23557933]; aflatoxin B1 [PMID 27153756]; aristolochic acid A [PMID 33212167]; cisplatin [PMID 27392435]; hydrogen peroxide [PMID 20044591]; menadione [PMID 20044591]; sunitinib [PMID 31533062]; tunicamycin [PMID 29453283]; valproic acid [PMID 29154799]; volatile organic compound [PMID 20823639].